Cys(11)-Cys(15)-endothelin-1 (11-21)
organism not stated, Comparative Toxicogenomics Database, MeSH C077420

Cys(11)-Cys(15)-endothelin-1 (11-21) results in decreased activity of protein:
- EDNRB (PMID 15685554)
